Organism: Arabidopsis thaliana
Source: AGRIS AtRegNet

Activated targets (1):
- CESA4 (AT5G44030), cellulose synthase A4: direct, Kim et al.

Regulon: AT5G07580 regulon
Regulator gene: ethylene-responsive transcription factor
